Relations of Homo sapiens PRR35 in Comparative Toxicogenomics Database, through Pathway Commons

PRR35 is affected by 2-palmitoylglycerol [PMID 37199045]; Resveratrol [PMID 23557933]; aristolochic acid A [PMID 33212167]; benzo[a]pyrene [PMID 27901495]; cyclosporin A [PMID 27989131]; valproic acid [PMID 29154799].